Fkbp8 (MGI:MGI:1341070)
GO-CAM causal activity model. Organism: Mus musculus.

Annotated activities:
- Fkbp8 acts causally upstream of or within camera-type eye development (results in development of retina) [mutant phenotype: PMID 15105374]
- Fkbp8 acts causally upstream of or within neural tube development (results in development of neural tube) [mutant phenotype: PMID 18590716]
- Fkbp8 acts causally upstream of or within cell fate specification [mutant phenotype: PMID 18590716]
- Fkbp8 acts causally upstream of or within negative regulation of apoptotic process [mutant phenotype: PMID 18003640]
- Fkbp8 acts causally upstream of or within dorsal/ventral neural tube patterning (occurs in tail neural tube) [mutant phenotype: PMID 18003640]
- Fkbp8 acts causally upstream of or within protein folding [mutant phenotype: PMID 29916806]
- Fkbp8 acts causally upstream of or within dorsal/ventral pattern formation (occurs in neural tube) [mutant phenotype: PMID 15105374]
- Fkbp8 acts causally upstream of or within multicellular organism growth [genetic interaction: PMID 18590716]
- Fkbp8 acts causally upstream of or within cell fate specification (results in specification of CNS neuron (sensu Vertebrata)) [mutant phenotype: PMID 15105374]
- Fkbp8 acts causally upstream of or within regulation of gene expression [genetic interaction: PMID 18590716]
- Fkbp8 acts causally upstream of or within regulation of BMP signaling pathway [genetic interaction: PMID 18590716]
- Fkbp8 acts causally upstream of or within smoothened signaling pathway [mutant phenotype: PMID 15105374]
- Fkbp8 acts causally upstream of or within positive regulation of BMP signaling pathway [mutant phenotype: PMID 18590716]
- Fkbp8 acts causally upstream of or within dorsal/ventral neural tube patterning (occurs in neural tube) [genetic interaction: PMID 18590716]
- Fkbp8 has protein binding; input Zmynd10 [physical interaction: PMID 29916806]
- Fkbp8 has protein binding; input Dnah5 [physical interaction: PMID 29916806]
- Fkbp8 has protein folding chaperone [mutant phenotype: PMID 29916806]
Other statements:
- Fkbp8 (located in endoplasmic reticulum membrane (part of fibroblast)) [direct assay: PMID 15105374]
- Fkbp8 (located in mitochondrial envelope (part of fibroblast)) [direct assay: PMID 15105374]
- Fkbp8 (located in mitochondrion) [high throughput direct assay: PMID 18614015]